Pathway figure: Translational pathways regulation during CoVs infection
Paper: Translational control of coronaviruses. Sylvain de Breyne, et al. Nucleic Acids Res. 2020 Dec 16;48(22):12502-12522. PMC7736815, Figure 3
Automatic matches of the figure's words to Homo sapiens gene names (unchecked): MAPK14, MAPK11, MAPK13, MAPK12, MAPK3, MAPK8, MAPK1, MAPK9, MAPK10, EIF2A, ATP7A, EIF2AK2, EIF2AK3, EIF4E

Caption: The translational pathways regulation during CoVs infection. (A) Double strand RNA (dsRNA) accumulation produced during the viral replication is one sensor of the interferon antiviral defense and leads to the phosphorylation and activation of PKR. Viral proteins accumulation in the endoplasmic reticulum (ER) constitutes an ER stress and triggers the unfold protein response (UPR). As a result, PERK is phosphorylated and activated. Both PKR and PERK target the α subunit of eIF2 and its phosphorylation induces a global translational shutdown. The stress-activated phosphorylation of eIF2 can lead to the formation of stress granules (SGs) in which mRNAs stalled in translation initiation step are stored. SGs are connected with P-bodies structures as they share RNA and protein components. (B) Modulation of the p38MAPK and ERK pathways. ERK pathway controlled the phosphorylation state of 4E-BP and promotes the dissociation between 4E-BP and eIF4E that enhances the cap-dependent translation. p38 MAPK pathway targets the MAP kinase-interacting serine/threonine-protein kinase (Mnk) that phosphorylates eIF4E. As a consequence and in the context of CoVs infection, activation of this pathway is associated with a decrease of protein synthesis and viral replication. Viral components modulating the pathway are bolded in red.
